Laxative
KEGG drug group DG01770

[Class]
- Gastrointestinal agent

[Members]
- Oxyphenisatine
- D08326  Oxyphenisatine (INN)
- D05320  Oxyphenisatin acetate (USAN)
- Bisacodyl
- D00245  Bisacodyl (JP19/USP/INN)  <JP>
- D03129  Bisacodyl tannex (USAN)
- D07107  Dantron (INN)
- Phenolphthalein
- D05456  Phenolphthalein (INN)
- D06516  Phenolphthalein, yellow
- Castor oil
- D06462  Castor oil (JP19/USP)  <JP>
- D03418  Aromatic castor oil (JP19)  <JP>
- D02171  Sennosides (USP)  <JP>
- D04396  Cascara sagrada (USP)
- Sodium picosulfate
- C13072  Sodium picosulfate
- D01612  Sodium picosulfate hydrate (JP19)  <JP>
- D04996  Methylcellulose (JP19/USP/INN)
- D03306  Calcium polycarbophil (USP); Polycarbophil calcium (JAN)  <JP>
- D01446  Magnesium carbonate (JP19/USP)
- D01167  Magnesium oxide (JP19/USP)  <JP>
- D01108  Magnesium sulfate (USP); Magnesium sulfate hydrate (JP19)  <JP/US>
- D00352  Lactulose (JP19/USP/INN)  <JP/US>
- Sodium sulfate
- D01732  Anhydous sodium sulfate (JP19)
- D05877  Sodium sulfate (USP); Sodium sulfate hydrate (JP19)
- D01721  Pentaerythritol tetranitrate (JAN); Pentaerithrityl tetranitrate (INN)
- D00028  Glycerin (JP19/USP); Concentrated glycerin (JP19); Glycerol (INN)  <JP>
- D06618  Methylnaltrexone bromide (JAN/USAN)  <US>
- D02878  Alvimopan (USAN)  <US>
- Naloxegol
- D10479  Naloxegol (USAN/INN)
- D10375  Naloxegol oxalate (USAN)  <US>
- Naldemedine
- D10188  Naldemedine (USAN/INN)
- D10478  Naldemedine tosylate (JAN/USAN)  <JP/US>
- D04790  Lubiprostone (JAN/USAN/INN)  <JP/US>
- Linaclotide
- D09355  Linaclotide (JAN/USAN)  <JP/US>
- D06612  Linaclotide acetate (USAN)
- Prucalopride
- D09205  Prucalopride (USAN/INN)
- D10152  Prucalopride succinate (USAN)  <US>
- Carmellose
- D07622  Carmellose (JP19/NF/INN); Croscarmellose (INN)
- D01544  Carboxymethylcellulose sodium (USP); Carmellose sodium (JP19)  <JP>
- D03400  Carmellose calcium (JP19); Carboxymethylcellulose calcium (NF)
